a 3-O-[beta-D-galactosyl-(1->3)-N-acetyl-alpha-D-galactosaminyl]-L-seryl-[protein] + CMP-N-acetyl-beta-neuraminate = a 3-O-{beta-D-galactosyl-(1->3)-[N-acetyl-alpha-neuraminosyl-(2->6)]-N-acetyl-alpha-D-galactosaminyl}-L-seryl-[protein] + CMP + H(+)
Rhea reaction RHEA:81655

Left side:
- a 3-O-[beta-D-galactosyl-(1->3)-N-acetyl-alpha-D-galactosaminyl]-L-seryl-[protein]: GENERIC:13922; reactive part a 3-O-[beta-D-galactosyl-(1->3)-N-acetyl-alpha-D-galactosaminyl]-L-serine residue (CHEBI:137949)
- CMP-N-acetyl-beta-neuraminate [CMP-N-acetyl-β-neuraminate(2−)]: CHEBI:57812; formula C20H29N4O16P, charge -2; SMILES CC(=O)N[C@H]1[C@H]([C@H](O)[C@H](O)CO)O[C@](OP(=O)([O-])OC[C@H]2O[C@@H](n3ccc(N)nc3=O)[C@H](O)[C@@H]2O)(C(=O)[O-])C[C@@H]1O
Right side:
- a 3-O-{beta-D-galactosyl-(1->3)-[N-acetyl-alpha-neuraminosyl-(2->6)]-N-acetyl-alpha-D-galactosaminyl}-L-seryl-[protein]: GENERIC:19724; reactive part a 3-O-{beta-D-galactosyl-(1->3)-[N-acetyl-alpha-neuraminosyl-(2->6)]-N-acetyl-alpha-D-galactosaminyl}-L-serine residue (CHEBI:231973)
- CMP [cytidine 5'-monophosphate(2−)]: CHEBI:60377; formula C9H12N3O8P, charge -2; SMILES Nc1ccn([C@@H]2O[C@H](COP(=O)([O-])[O-])[C@@H](O)[C@H]2O)c(=O)n1
- H(+) [hydron]: CHEBI:15378; formula H, charge 1; SMILES [H+]
Reaction SMILES (left to right): *N[C@@H](CO[C@H]1O[C@H](CO)[C@H](O)[C@H](O[C@@H]2O[C@H](CO)[C@H](O)[C@H](O)[C@H]2O)[C@H]1NC(C)=O)C(*)=O.[H][C@@]1([C@H](O)[C@H](O)CO)O[C@](OP(=O)([O-])OC[C@H]2O[C@@H](N3C=CC(N)=NC3=O)[C@H](O)[C@@H]2O)(C(=O)[O-])C[C@H](O)[C@H]1NC(C)=O>>*N[C@@H](CO[C@H]1O[C@H](CO[C@]2(C(=O)[O-])C[C@H](O)[C@@H](NC(C)=O)[C@]([H])([C@H](O)[C@H](O)CO)O2)[C@H](O)[C@H](O[C@@H]2O[C@H](CO)[C@H](O)[C@H](O)[C@H]2O)[C@H]1NC(C)=O)C(*)=O.NC1=NC(=O)N([C@@H]2O[C@H](COP(=O)([O-])[O-])[C@@H](O)[C@H]2O)C=C1.[H+]
Status: approved, chemically balanced.
Gene Ontology function: GO:0001665 alpha-N-acetylgalactosaminide alpha-2,6-sialyltransferase activity
Cross-references: KEGG R12704
Specific form of: a beta-D-galactosyl-(1->3)-N-acetyl-alpha-D-galactosaminyl derivative + CMP-N-acetyl-beta-neuraminate = a beta-D-galactosyl-(1->3)-[N-acetyl-alpha-neuraminyl-(2->6)]-N-acetyl-alpha-D-galactosaminyl derivative + CMP + H(+) (RHEA:11136)

Enzymes curated in Swiss-Prot (3 proteins, 3 organisms):
- Homo sapiens (Human): ST6GALNAC1, Alpha-N-acetylgalactosaminide alpha-2,6-sialyltransferase 1 (Q9NSC7; physiological direction left-to-right; experimental; PMID:31719620)
- Gallus gallus (Chicken): ST6GALNAC1, Alpha-N-acetylgalactosaminide alpha-2,6-sialyltransferase 1 (Q92183; physiological direction left-to-right; by similarity)
- Mus musculus (Mouse): St6galnac1, Alpha-N-acetylgalactosaminide alpha-2,6-sialyltransferase 1 (Q9QZ39; physiological direction left-to-right; by similarity)

Literature: PMID:31719620
